Organism: Homo sapiens

Transport
Prostaglandin H2: Endoplasmic Reticulum Membrane => Extracellular Space (Active); transporter in Cell Membrane
Zidovudine: Cytoplasm => Extracellular Space; Zidovudine monophosphate: Cytoplasm => Extracellular Space (Active); transporter in Cell Membrane
6-Thioinosine-5'-monophosphate [Cytosol] + Adenosine triphosphate [Cytosol] + Water [Cytosol] => 6-Thioinosine-5'-monophosphate [Extracellular Space] + Adenosine diphosphate [Cytosol] + Phosphate [Cytosol]; enzyme in Cell Membrane
Thioxanthine monophosphate [Cytosol] + Adenosine triphosphate [Cytosol] + Water [Cytosol] => Thioxanthine monophosphate [Extracellular Space] + Adenosine diphosphate [Cytosol] + Phosphate [Cytosol]; enzyme in Cell Membrane
6-Thioguanosine monophosphate [Cytosol] + Adenosine triphosphate [Cytosol] + Water [Cytosol] => 6-Thioguanosine monophosphate [Extracellular Space] + Adenosine diphosphate [Cytosol] + Phosphate [Cytosol]; enzyme in Cell Membrane
Acetaminophen cystein [Liver, Cytoplasm] + Water [Liver, Cytoplasm] + Adenosine triphosphate [Liver, Cytoplasm] => Acetaminophen cystein [Extracellular Space] + Phosphate [Liver, Cytoplasm] + Adenosine diphosphate [Liver, Cytoplasm]; enzyme in Liver, Hepatocyte, Cell Membrane

Function
Acts as a multispecific organic anion pump which can transport nucleotide analogs

Enzyme or complex: Multidrug resistance-associated protein 5 (ABCC5, UniProt O15440)